ethanolamine ammonia-lyase
Rhea reaction RHEA:15313

Enzyme classification: EC 4.3.1.7, ethanolamine ammonia-lyase
Equation: ethanolamine = acetaldehyde + NH4(+)
Participants:
- ethanolamine [ethanolaminium(1+)]: CHEBI:57603; formula C2H8NO, charge 1; SMILES [NH3+]CCO
- acetaldehyde: CHEBI:15343; formula C2H4O, charge 0; SMILES CC=O
- NH4(+) [ammonium]: CHEBI:28938; formula H4N, charge 1; SMILES [NH4+]
Reaction SMILES (left to right): [NH3+]CCO>>[H]C(C)=O.[H][N+]([H])([H])[H]
Status: approved, chemically balanced.
Gene Ontology function: GO:0008851 ethanolamine ammonia-lyase activity
Cross-references: EcoCyc ETHAMLY-RXN; MetaCyc ETHAMLY-RXN; KEGG R00749

Enzymes curated in Swiss-Prot (78 proteins, 75 organisms):
- Escherichia coli (strain K12): eutB, Ethanolamine ammonia-lyase large subunit (P0AEJ6; experimental; PMID:15466038, PMID:19762342); eutC, Ethanolamine ammonia-lyase small subunit (P19636; experimental; PMID:15466038, PMID:19762342)
- Salmonella typhimurium (strain LT2 / SGSC1412 / ATCC 700720): eutB, Ethanolamine ammonia-lyase large subunit (P19264; experimental; PMID:1550360, PMID:2656649, PMID:3045078); eutC, Ethanolamine ammonia-lyase small subunit (P19265; experimental; PMID:1550360, PMID:2656649, PMID:3045078)
- Azotobacter vinelandii (strain DJ / ATCC BAA-1303): eutC, Ethanolamine ammonia-lyase small subunit (C1DNK9; by sequence model)
- Bradyrhizobium diazoefficiens (strain JCM 10833 / BCRC 13528 / IAM 13628 / NBRC 14792 / USDA 110): eutC, Ethanolamine ammonia-lyase small subunit (Q89QX6; by sequence model)
- Clostridioides difficile (strain 630) (Peptoclostridium difficile): eutC, Ethanolamine ammonia-lyase small subunit (Q187M6; by sequence model)
- Clostridium acetobutylicum (strain ATCC 824 / DSM 792 / JCM 1419 / IAM 19013 / LMG 5710 / NBRC 13948 / NRRL B-527 / VKM B-1787 / 2291 / W): eutC, Ethanolamine ammonia-lyase small subunit (Q97FL9; by sequence model)
- Clostridium perfringens (strain 13 / Type A): eutC, Ethanolamine ammonia-lyase small subunit (Q8XLZ1; by sequence model)
- Clostridium perfringens (strain ATCC 13124 / DSM 756 / JCM 1290 / NCIMB 6125 / NCTC 8237 / Type A): eutC, Ethanolamine ammonia-lyase small subunit (Q0TSP9; by sequence model)
- Clostridium tetani (strain Massachusetts / E88): eutC, Ethanolamine ammonia-lyase small subunit (Q892D0; by sequence model)
- Enterococcus faecalis (strain ATCC 700802 / V583): eutC, Ethanolamine ammonia-lyase small subunit (Q834L8; by sequence model)
- Escherichia coli (strain 55989 / EAEC): eutC, Ethanolamine ammonia-lyase small subunit (B7LCI4; by sequence model)
- Escherichia coli (strain ATCC 8739 / DSM 1576 / NBRC 3972 / NCIMB 8545 / WDCM 00012 / Crooks): eutC, Ethanolamine ammonia-lyase small subunit (B1IWM2; by sequence model)
- Escherichia coli (strain K12 / DH10B): eutC, Ethanolamine ammonia-lyase small subunit (B1XAB1; by sequence model)
- Escherichia coli (strain K12 / MC4100 / BW2952): eutC, Ethanolamine ammonia-lyase small subunit (C4ZX13; by sequence model)
- Escherichia coli (strain SE11): eutC, Ethanolamine ammonia-lyase small subunit (B6I516; by sequence model)
- Escherichia coli (strain SMS-3-5 / SECEC): eutC, Ethanolamine ammonia-lyase small subunit (B1LMN4; by sequence model)
- Escherichia coli (strain UTI89 / UPEC): eutC, Ethanolamine ammonia-lyase small subunit (Q1R8T1; by sequence model)
- Escherichia coli O139:H28 (strain E24377A / ETEC): eutC, Ethanolamine ammonia-lyase small subunit (A7ZPP0; by sequence model)
- Escherichia coli O157:H7: eutB, Ethanolamine ammonia-lyase large subunit (P0AEJ7; by sequence model); eutC, Ethanolamine ammonia-lyase small subunit (Q8XEH3; by sequence model)
- Escherichia coli O157:H7 (strain EC4115 / EHEC): eutC, Ethanolamine ammonia-lyase small subunit (B5YZY5; by sequence model)
- Escherichia coli O17:K52:H18 (strain UMN026 / ExPEC): eutC, Ethanolamine ammonia-lyase small subunit (B7N630; by sequence model)
- Escherichia coli O1:K1 / APEC: eutC, Ethanolamine ammonia-lyase small subunit (A1ADV4; by sequence model)
- Escherichia coli O45:K1 (strain S88 / ExPEC): eutC, Ethanolamine ammonia-lyase small subunit (B7MHU1; by sequence model)
- Escherichia coli O6:H1 (strain CFT073 / ATCC 700928 / UPEC): eutC, Ethanolamine ammonia-lyase small subunit (Q8FFA1; by sequence model)
- Escherichia coli O6:K15:H31 (strain 536 / UPEC): eutC, Ethanolamine ammonia-lyase small subunit (Q0TF29; by sequence model)
- Escherichia coli O7:K1 (strain IAI39 / ExPEC): eutC, Ethanolamine ammonia-lyase small subunit (B7NPX6; by sequence model)
- Escherichia coli O8 (strain IAI1): eutC, Ethanolamine ammonia-lyase small subunit (B7M7E9; by sequence model)
- Escherichia coli O81 (strain ED1a): eutC, Ethanolamine ammonia-lyase small subunit (B7MXU7; by sequence model)
- Escherichia coli O9:H4 (strain HS): eutC, Ethanolamine ammonia-lyase small subunit (A8A2T8; by sequence model)
- Escherichia fergusonii (strain ATCC 35469 / DSM 13698 / CCUG 18766 / IAM 14443 / JCM 21226 / LMG 7866 / NBRC 102419 / NCTC 12128 / CDC 0568-73): eutC, Ethanolamine ammonia-lyase small subunit (B7LKJ3; by sequence model)
- Fusobacterium nucleatum subsp. nucleatum (strain ATCC 25586 / DSM 15643 / BCRC 10681 / CIP 101130 / JCM 8532 / KCTC 2640 / LMG 13131 / VPI 4355): eutC, Ethanolamine ammonia-lyase small subunit (Q8RH35; by sequence model)
- Lachnoclostridium phytofermentans (strain ATCC 700394 / DSM 18823 / ISDg) (Clostridium phytofermentans): eutC, Ethanolamine ammonia-lyase small subunit (A9KMZ5; by sequence model)
- Listeria innocua serovar 6a (strain ATCC BAA-680 / CLIP 11262): eutC, Ethanolamine ammonia-lyase small subunit (Q92CN1; by sequence model)
- Listeria monocytogenes serotype 4a (strain HCC23): eutC, Ethanolamine ammonia-lyase small subunit (B8DC56; by sequence model)
- Listeria monocytogenes serotype 4b (strain CLIP80459): eutC, Ethanolamine ammonia-lyase small subunit (C1L282; by sequence model)
- Listeria monocytogenes serotype 4b (strain F2365): eutC, Ethanolamine ammonia-lyase small subunit (Q720Q2; by sequence model)
- Listeria monocytogenes serovar 1/2a (strain ATCC BAA-679 / EGD-e): eutC, Ethanolamine ammonia-lyase small subunit (Q8Y7U4; by sequence model)
- Listeria welshimeri serovar 6b (strain ATCC 35897 / DSM 20650 / CCUG 15529 / CIP 8149 / NCTC 11857 / SLCC 5334 / V8): eutC, Ethanolamine ammonia-lyase small subunit (A0AHS0; by sequence model)
- Photorhabdus laumondii subsp. laumondii (strain DSM 15139 / CIP 105565 / TT01) (Photorhabdus luminescens subsp. laumondii): eutC, Ethanolamine ammonia-lyase small subunit (Q7N2V3; by sequence model)
- Pseudomonas aeruginosa (strain ATCC 15692 / DSM 22644 / CIP 104116 / JCM 14847 / LMG 12228 / 1C / PRS 101 / PAO1): eutC, Ethanolamine ammonia-lyase small subunit (Q9HX02; by sequence model)
- Pseudomonas aeruginosa (strain LESB58): eutC, Ethanolamine ammonia-lyase small subunit (B7V7T3; by sequence model)
- Pseudomonas aeruginosa (strain UCBPP-PA14): eutC, Ethanolamine ammonia-lyase small subunit (Q02SJ2; by sequence model)
- Pseudomonas entomophila (strain DSM 28517 / CCUG 61470 / CECT 7985 / L48): eutC, Ethanolamine ammonia-lyase small subunit (Q1IFI3; by sequence model)
- Pseudomonas fluorescens (strain ATCC BAA-477 / NRRL B-23932 / Pf-5): eutC, Ethanolamine ammonia-lyase small subunit (Q4K5E1; by sequence model)
- Pseudomonas fluorescens (strain Pf0-1): eutC, Ethanolamine ammonia-lyase small subunit (Q3K675; by sequence model)
- Pseudomonas fluorescens (strain SBW25): eutC, Ethanolamine ammonia-lyase small subunit (C3K2P6; by sequence model)
- Pseudomonas paraeruginosa (strain DSM 24068 / PA7) (Pseudomonas aeruginosa (strain PA7)): eutC, Ethanolamine ammonia-lyase small subunit (A6V082; by sequence model)
- Pseudomonas putida (strain ATCC 47054 / DSM 6125 / CFBP 8728 / NCIMB 11950 / KT2440): eutC, Ethanolamine ammonia-lyase small subunit (Q88QF2; by sequence model)
- Pseudomonas putida (strain ATCC 700007 / DSM 6899 / JCM 31910 / BCRC 17059 / LMG 24140 / F1): eutC, Ethanolamine ammonia-lyase small subunit (A5VXY9; by sequence model)
- Pseudomonas putida (strain GB-1): eutC, Ethanolamine ammonia-lyase small subunit (B0KL94; by sequence model)
- Pseudomonas putida (strain W619): eutC, Ethanolamine ammonia-lyase small subunit (B1J153; by sequence model)
- Pseudomonas syringae pv. tomato (strain ATCC BAA-871 / DC3000): eutC, Ethanolamine ammonia-lyase small subunit (Q889M3; by sequence model)
- Ralstonia nicotianae (strain ATCC BAA-1114 / GMI1000) (Ralstonia solanacearum): eutC, Ethanolamine ammonia-lyase small subunit (Q8XUR0; by sequence model)
- Rhodococcus erythropolis (Arthrobacter picolinophilus): eutC, Ethanolamine ammonia-lyase small subunit (Q59782; by sequence model)
- Rhodopseudomonas palustris (strain BisA53): eutC, Ethanolamine ammonia-lyase small subunit (Q07QM9; by sequence model)
- Rhodopseudomonas palustris (strain TIE-1): eutC, Ethanolamine ammonia-lyase small subunit (B3QHD0; by sequence model)
- Salmonella agona (strain SL483): eutC, Ethanolamine ammonia-lyase small subunit (B5F0I6; by sequence model)
- Salmonella arizonae (strain ATCC BAA-731 / CDC346-86 / RSK2980): eutC, Ethanolamine ammonia-lyase small subunit (A9MIC6; by sequence model)
- Salmonella dublin (strain CT_02021853): eutC, Ethanolamine ammonia-lyase small subunit (B5FQF0; by sequence model)
- Salmonella enteritidis PT4 (strain P125109): eutC, Ethanolamine ammonia-lyase small subunit (B5R4G5; by sequence model)
- Salmonella gallinarum (strain 287/91 / NCTC 13346): eutC, Ethanolamine ammonia-lyase small subunit (B5RCS8; by sequence model)
- Salmonella heidelberg (strain SL476): eutC, Ethanolamine ammonia-lyase small subunit (B4TCI7; by sequence model)
- Salmonella newport (strain SL254): eutC, Ethanolamine ammonia-lyase small subunit (B4T0I5; by sequence model)
- Salmonella paratyphi A (strain AKU_12601): eutC, Ethanolamine ammonia-lyase small subunit (B5BB46; by sequence model)
- Salmonella paratyphi A (strain ATCC 9150 / SARB42): eutC, Ethanolamine ammonia-lyase small subunit (Q5PI32; by sequence model)
- Salmonella paratyphi B (strain ATCC BAA-1250 / SPB7): eutC, Ethanolamine ammonia-lyase small subunit (A9N329; by sequence model)
- Salmonella paratyphi C (strain RKS4594): eutC, Ethanolamine ammonia-lyase small subunit (C0PZ83; by sequence model)
- Salmonella schwarzengrund (strain CVM19633): eutC, Ethanolamine ammonia-lyase small subunit (B4TR32; by sequence model)
- Salmonella typhi: eutC, Ethanolamine ammonia-lyase small subunit (Q8Z4U3; by sequence model)
- Shigella dysenteriae serotype 1 (strain Sd197): eutC, Ethanolamine ammonia-lyase small subunit (Q32DB3; by sequence model)
- Shigella sonnei (strain Ss046): eutC, Ethanolamine ammonia-lyase small subunit (Q3YZA3; by sequence model)
- Xanthomonas campestris pv. campestris (strain 8004): eutC, Ethanolamine ammonia-lyase small subunit (Q4UVK6; by sequence model)
- Xanthomonas campestris pv. campestris (strain ATCC 33913 / DSM 3586 / NCPPB 528 / LMG 568 / P 25): eutC, Ethanolamine ammonia-lyase small subunit (Q8P8I0; by sequence model)
- Xanthomonas campestris pv. campestris (strain B100): eutC, Ethanolamine ammonia-lyase small subunit (B0RS35; by sequence model)
- Xanthomonas citri pv. citri (strain 306): eutC, Ethanolamine ammonia-lyase small subunit (Q8PK11; by sequence model)

Literature: PMID:24269950, PMID:4297225, PMID:5846988, PMID:5846987
